MNXR114469: protein-Npi-phospho-L-histidine:D-galactose 6-O-phosphotransferase

Reaction: alpha-D-galactose 6-phosphate (MNXM1103987) + Protein histidine (MNXM3704) = D-galactose (MNXM1108176) + Protein N(pi)-phospho-L-histidine (MNXM90093)
Mass and charge balanced.
Compounds:
- alpha-D-galactose 6-phosphate (MNXM1103987; chebi:47944), C6H13O9P, charge 0, SMILES O=P(O)(O)OC[C@H]1O[C@H](O)[C@H](O)[C@@H](O)[C@H]1O
- Protein histidine (MNXM3704; keggC:C00615), C7H8N4O2*2, charge 0, SMILES [*]NC(=O)[C@H](CC1=CNC=N1)NC([*])=O
- D-galactose (MNXM1108176; chebi:4139), C6H12O6, charge 0, SMILES OC[C@H]1OC(O)[C@H](O)[C@@H](O)[C@H]1O
- Protein N(pi)-phospho-L-histidine (MNXM90093; keggC:C04261), C7H9N4O5P*2, charge 0, SMILES [*]NC(=O)[C@H](CC1=CN=CN1P(=O)(O)O)NC([*])=O
EC numbers: 2.7.1.204 (protein-N(pi)-phosphohistidine--D-galactose phosphotransferase)

The same reaction in each source database:
- KEGG R11171 (protein-Npi-phospho-L-histidine:D-galactose 6-O-phosphotransferase): Protein N(pi)-phospho-L-histidine + D-Galactose <=> Protein histidine + D-Galactose 6-phosphate
